Caption: Metabolism of [1,6-13C2]glucose in glutamatergic and GABAergic neurons produces GluC4, which is then decarboxylated to GABAC2 by GAD enzyme in GABAergic neurons. The glutamate–glutamine and GABA-glutamine cycle operating between neurons and astrocytes produce GlnC4. Other versions of 13C-labeled glutamate (GluC4) and GABA (GABAC4) are produced in the subsequent metabolism of GluC4 and GABAC2. In the astrocytes, PyruvateC3 can enter the TCA cycle via the pyruvate carboxylate pathway and subsequently produce the 13C-labeled metabolites namely GlnC2, GluC2, and GABAC4. Only the first round of TCA cycle is depicted here for simplicity. Abbreviations: αKG: α-ketoglutarate; OAA: oxaloacetate; Asp: aspartate; Suc: succinate; GABA: γ-aminobutyric acid; GAD: glutamic acid decarboxylase; Glu: glutamate; Gln: glutamine; Vcyc(GABA-Gln): GABA-glutamine cycling flux; Vcyc(Glu-Gln): glutamate–glutamine cycling flux; Vgad: glutamate decarboxylase flux; Vgln: glutamine synthesis rate; Vpc: pyruvate carboxylase flux; Vshunt: flux of GABA shunt; VTCA(A): Astroglial TCA cycle flux; VTCA(GABA), GABAergic TCA cycle flux; VTCA(Glu): glutamatergic TCA cycle flux; Vx: exchange rate between a ketoglutarate and glutamate. ∗ represents the position of the 13C carbon.
Paper: Chronic postnatal chemogenetic activation of forebrain excitatory neurons evokes persistent changes in mood behavior. Sthitapranjya Pati, et al. eLife. 2020;9:e56171. PMC7652419, SF5_1
Pathway figure: 13C labeling of various metabolites from [1,6-13C2]glucose in a three-compartment metabolic model [1,6-13C2]glucose is converted to PyruvateC3 via glycolysis and subsequently enters the TCA cycle
